# Retn homotrimer complex

Organism: Mus musculus
Source: CORUM
Purification: molecular sieving
Reference: PMID 15155948

Subunits (1):
- Retn (resistin): Resistin

Functions: regulation of carbon utilization; regulation of carbohydrate utilization; regulation of carbohydrate metabolic process; hormone metabolic process
